# Arecatannin C1
KEGG compound C17897

Properties
  Formula: C45H38O18
  Exact mass: 866.2058
  Mol weight: 866.77

Cross-references
  PubChem: 163311890
  KNApSAcK: C00009095
